Relations of Homo sapiens CDH12 in Comparative Toxicogenomics Database, through Pathway Commons
This database curates links between chemicals and genes. Its gene-to-gene pairs are inferred by rule, often only because both genes are linked to the same chemical, so the cited papers may not show a direct effect.

CDH12 has its expression controlled by TGFB1.
CDH12 is affected by 2,3,7,8-tetrachlorodibenzodioxine [PMID 20106945]; Aflatoxin B2 alpha [PMID 30157460]; CGP 52608 [PMID 28238834]; Copper [PMID 20971185]; Enterolactone [PMID 19167446]; O-methyleugenol [PMID 32234424]; Resveratrol [PMID 19167446]; S-(1,2-dichlorovinyl)-L-cysteine [PMID 35811015]; acrylamide [PMID 32763439]; aflatoxin B1 [PMID 20106945, 22100608, 27153756, 30157460]; all-trans-retinoic acid [PMID 21934132]; benzo[a]pyrene [PMID 27901495]; bisphenol A [PMID 31601247]; coumestrol [PMID 19167446]; cyclosporin A [PMID 20106945]; entinostat [PMID 27188386]; lead(0) [PMID 31636367]; lipopolysaccharide [PMID 35811015]; niclosamide [PMID 36870549]; silicon dioxide [PMID 23806026]; silver molecular entity [PMID 29703973]; sodium arsenite [PMID 28336213, 28589171]; sunitinib [PMID 31533062]; triclosan [PMID 30510588]; valproic acid [PMID 23179753, 24896083, 25192806].
CDH12 is in a complex with RORA.